# hsa-miR-203a-5p

Organism: Mus musculus
Source: miRTarBase
Content: experimentally tested microRNA to target interactions; genes are those of the organism named

Weak evidence from HITS-CLIP聽, PMID 24038734 (1):
- Prkx (protein kinase, X-linked)
